Carnitine shuttle in an organism that the file does not name
Subsystem of OptFlux repository model iWV1314, a genome-scale metabolic model of an organism that the file does not name. It holds 1 reaction and 1 gene.

reaction | equation | compartment | EC | gene rule | PMID
r2179: Carnitine carrier | O-acetylcarnitine_C9H17NO4 [cytosol] + carnitine_C7H15NO3 [mitochondria] => carnitine_C7H15NO3 [cytosol] + O-acetylcarnitine_C9H17NO4 [mitochondria] | several | - | AO090103000383 | -